DOG2 (SGD:S000001085)
Organism: Saccharomyces cerevisiae S288C
Type: Gene Ontology causal activity model

Annotated activities:
- DOG2 has 2-deoxyglucose-6-phosphatase activity [PMID 8553694]
- DOG2 acts in glucose metabolic process [PMID 8553694]
Other statements:
- DOG2 (located in cytoplasm) [PMID 14562095]
- DOG2 (located in nucleus) [PMID 14562095]